A 967079
Homo sapiens, Comparative Toxicogenomics Database, MeSH C560402

A 967079 results in decreased activity of protein:
- TRPA1 (PMID 28919489)

Interactions in context:
- A 967079 inhibits the reaction [coniferaldehyde results in increased expression of MUC5AC mRNA] (PMID 31944254)
- A 967079 inhibits the reaction [[Smoke results in increased abundance of Particulate Matter] which results in increased expression of MUC5AC mRNA] (PMID 31944254)
- TRPA1 protein results in increased susceptibility to A 967079 (PMID 28919489)

Effects on cell and tissue processes:
- [TRPA1 protein results in increased susceptibility to A 967079] which results in decreased positive regulation of cell death, in HEK293 Cells (PMID 28919489)
- A 967079 inhibits the reaction [allyl isothiocyanate results in increased positive regulation of cytosolic calcium ion concentration], in HEK293 Cells (PMID 28919489)
- A 967079 inhibits the reaction [allyl isothiocyanate results in increased positive regulation of cytosolic calcium ion concentration], in Lung, Cell Line, Tumor (PMID 28919489)
- A 967079 inhibits the reaction [zinc chloride results in increased positive regulation of cytosolic calcium ion concentration], in HEK293 Cells (PMID 28919489)
- A 967079 inhibits the reaction [zinc chloride results in increased positive regulation of cytosolic calcium ion concentration], in Lung, Cell Line, Tumor (PMID 28919489)
